Curated chemical-gene interactions, Comparative Toxicogenomics Database
Organism: Mus musculus

The compound results in increased expression of protein:
- Cxcl2, Il1a (PMID 23178550)

Compound: ethylene dimethacrylate (MeSH C004919)
